Causal activity model. Organism: Danio rerio.

1. activity of nr2e3 [PMID 30684641]
   part of: retinal rod cell differentiation [PMID 30684641]

2. activity of nr2e3 [PMID 30684641]
   part of: photoreceptor cell maintenance [PMID 30684641]

Gene products: nr2e3

Model: enabled by nr2e3 Drer